Sodium DL-lactate (cpd30722) in ModelSEED biochemistry

Formed in:
- Sodium DL-lactate [inside] <=> Sodium DL-lactate [outside] (rxn39145)